Negative regulation of TCF-dependent signaling by DVL-interacting proteins

Organism: Homo sapiens
Source: Reactome R-HSA-5368598

DVL is a central component of WNT signaling that plays roles in both canonical and non-canonical pathways (reviewed in Gao and Chen, 2010). In the canonical pathway, DVL recruits AXIN from the destruction complex upon WNT stimulation, allowing cytosolic beta-catenin to accumulate (reviewed in MacDonald et al, 2009). DVL activity is regulated by phosphorylation as well as by regulated proteasomal or lysosomal degradation (reviewed in Gao and Chen, 2010). In addition, DVL activity can be regulated by interaction with other proteins; both CXXC4 and CCDC88C were identified as negative regulators of WNT signaling that interact directly with DVL, although the role of these proteins in limiting WNT signaling remain to be fully worked out (Hino et al, 2001; Oshita et al, 2003; Ekici et al, 2010; Ishida-Takagishi et al, 2012).
PMID: 14750955, 11113207, 22643886, 20006983, 19619488, 21031079

Parent pathway: TCF dependent signaling in response to WNT

Steps (the source gives no order):

Step 1. DVL binds CCDC88C
Equation: CCDC88C + DVL => DVL:CCDC88C
Compartment: cytosol
CCDC88C was identified as Dapple in a screen of mouse brain cDNAs for DVL1-interacting proteins (Oshita et al, 2003). CCDC88C binds to the PDZ domain of DVL through the three amino acids Gly-Cys-Val at the C-terminus, and this interaction negatively regulates canonical WNT signaling (Oshita et al, 2003; Ekici et al, 2010). Interaction between DVL and CCDC88C also regulates signaling in the non-canonical WNT pathway, where the interaction is required for aPKC-mediated RAC activation, lamellipodia formation and cell migration (Ishida-Takagisha et al, 2012).
Where:
  DVL = any of DVL3, DVL2, DVL1
  DVL:CCDC88C = complex of CCDC88C, DVL
PMID: 14750955, 22643886, 21031079

Step 2. CXXC4 binds DVL to prevent AXIN binding
Equation: CXXC4 + DVL => DVL:CXXC4
Compartment: cytosol
CXXC4 binds to DVL to negatively regulate WNT-dependent gene expression. CXXC4 competes with AXIN for DVL binding, and expression of CXXC4 abrogates the expression of a WNT-dependent reporter gene in L cells (Hino et al, 2001). In Xenopus, the CXXC4 homologue is expressed in neural tissue during and after the neurula stage and is required for anterior neural development (Michiue et al, 2004).
Where:
  DVL:CXXC4 = complex of CXXC4, DVL
PMID: 15108311, 10944533

Members (5): CCDC88C, CXXC4, DVL1, DVL2, DVL3